# SigH regulon

Organism: Bacillus subtilis 168
Source: DBTBS 4.1
Positions: relative to the transcription start

RNA Polymerase Sigma-30 Factor (Sigma-H). Non-essential sigma factor involved in expression of vegetative and early stationary-phase genes

Activated targets (27):
- citG: site AAAAATAAAAAGGATTTTTTGTGTCATTGGCGAATTATGATCTATTGA at -43:+5, Feavers IM, et al. (1988): S1 DB, fumarase activity; Tatti KM, et al. (1990): PE
Operon yqxD-dnaG-sigA
  - dnaG, DNA primase: site CGATGAAGGGATTTTGCACTAAAGCATCGAATAATGTACGACGGAGTGT at -42:+7, Qi FX & Doi RH (1990): PE RG; site GCTTTTATGCAGGAGTTTAATGGAGGGATGGAGAATTACTCTTCTTAATGA at -46:+5, Carter HL 3rd, et al. (1988): PE DB RG
Operon ftsAZ
  - ftsA, cell-division protein essential for Z-ring assembly: site GATATAAAAGAGGATATACATAGGATATAACGAATATTTTCAATAAACAT at -42:+8, Gonzy-Treboul G, et al. (1992): PE RG; Gholamhoseinian A, et al. (1992): PE S1 RG; Fukuchi K, et al. (2000): DP RG
- hbs, non-specific DNA-binding protein HBsu: site GAATCAGACTGAACTGTGAAGAAATGATAATAAACGAACTGAATGTATCCTTTTGGG at -50:+7, Micka B, et al. (1991): PE; Micka B & Marahiel MA (1992): PE NB; Fernandez S & Alonso JC (1999): RG
- kinA, sporulation-specific ATP-dependent protein histidine kinase: site TAAGAATAGAAGGAGAATACTCATTTTCTAGCGAATCATACTAGGTAAAAGTC at -42:+11, Predich M, et al. (1992): PE, in vitro addition of E-SigH; Antoniewski C, et al. (1990): RG
- lytE, cell wall dl-endopeptidase; phosphatase-associated protein (major autolysin): site AAAAAAAGAGATACATATATATAGAGTTAACATTTGGGGAGGAA at -35:+9, Ishikawa S, et al. (1998): PE
Operon mreBCD-minCD
  - minC, cell-division regulator (septum placement): site GTAAAAAGGATTTTATCTTTTTTTGACGAAATGAGTATGTTG, Lee S & Price CW (1993): RG
Operon rapC-phrC
  - phrC, secreted regulator of the activity of phosphatase RapC and competence and sporulation stimulating factor (CSF): site TAGAGGATTTAGCCCTAGAAGTAGCAAAATATTACTATGAACA at -40:+3, Carter HL 3rd, et al. (1990): PE RO, in-vitro transcription; Lazazzera BA, et al. (1999): RG DB
Operon rapE-phrE
  - phrE, regulator peptide of the activity of phosphatase RapE; skin element: site GAAGAGCTGGCATTGTTAGGAGGCAACCTTTTCGATTATAATGGAAAAATAGAGGATAGT at -50:+10, McQuade RS, et al. (2001): PE RG DB; site TAGAGGATAGTATCATCTGTTTCAAGAAGATGGTATATGCTC at -38:+4, McQuade RS, et al. (2001): PE RG DB
Operon rapF-phrF
  - phrF, secreted regulator of the activity of phosphatase RapF: site TTGAAGATTTCGCTATTGATGTGGCAAAATATTATCATGAA at -36:+5, McQuade RS, et al. (2001): PE RG DB
Operon rapG-phrG
  - phrG, secreted regulator of the activity of phosphatase RapG: site TGAAGGAAAAATTGACTGCTGAGCCGAATAGAATATGTGAGG at -38:+4, McQuade RS, et al. (2001): PE RG DB; Ogura M, et al. (2003): DB NB RG
Operon rapI-phrI
  - phrI, ICEBs1 mobile element: secreted regulator of the activity of phosphatase RapI: site ACAAGGAAATTTAATGCTCTCTAATGAATATTATCGTATGAG at -40:+2, McQuade RS, et al. (2001): PE RG DB
Operon rapK-phrK
  - phrK, secreted regulator of the activity of phosphatase RapK: site CACAGGAAAGACTCATATTAATGGAGAATAAAGTATACGAAG at -38:+4, McQuade RS, et al. (2001): PE RG DB
- spo0A, response regulator, phosphorylated in response to complex YlbF/YmcA/YaaT: site ATTTTTTTAGAGGGTATATAGCGGTTTTGTCGAATGTAAACATGTAG at -43:+4, Predich M, et al. (1992): PE; Chibazakura T, et al. (1995): S1 DB RG; Eymann C, et al. (2001): NB DB; Western blot
- spo0F, two-component response regulator of sporulation initiation: site TTATAATTAAAGGAAATAGGAAAATCAAACAGAATACATACAATACTGCTTA at -43:+9, Predich M, et al. (1992): PE, in-vitro transcription, dinucleotide priming; Lewandoski M, et al. (1986): S1
- spo0M, protein involved in the control of the cell cycle as a function of the environment: site AATAATAGGAAAAAAGTATGAATCAAACGAATCTTTTTTCCT, Han WD, et al. (1998): DB, in vitro experiments
Operon dacF-spoIIAAB-sigF
  - spoIIAA, anti-anti-sigma factor (antagonist of SpoIIAB): site GTCACGGTGAAGGAATTCATTCCGTCGAAATCGAAACACTCATTATCCG at -44:+5, Wu JJ, et al. (1989): PE DP RG DB; Wu JJ, et al. (1991): DP RG RO PE
- spoVG, regulator required for spore cortex synthesis (stage V sporulation): site AAAAACGAGCAGGATTTCAGAAAAAATCGTGGAATTGATACACTAAT at -44:+3, Segall J & Losick R (1977): NB DB; Haldenwang WG & Losick R (1979): RO, RNAP purification; Haldenwang WG & Losick R (1980): In vitro transcription, RNA polymerase-DNA binding assay; Haldenwang WG, et al. (1981): In vitro transcription, RNAP purification; Moran CP, et al. (1981): S1 RO DP dinucleotide-primed transcription; Banner CD, et al. (1983): DP RO; Johnson WC, et al. (1983): RO, RNAP purification; Zuber P & Losick R (1983): S1 RG; Carter HL, et al. (1986): RO, RNAP purification; Lampe M, et al. (1986): RNA Polymerase and the regulation of transcription, pp. 177-183: DB RG; Lampe M, et al. (1986): DB RG; Dubnau E, et al. (1988): immunoblot, Western blot; Zuber P., et al. (1989): SDM RG; Eymann C, et al. (2001): DB NB
- spoVS, regulator required for dehydratation of the spore core and assembly of the coat (stage V sporulation): site AAAAGCAGGAATATAGCAACTCCTTAGTGAATATAGTAAAAA, Resnekov O, et al. (1995): RG NB
Operon ureABC
  - ureA, urease (gamma subunit): site AACAATTGGAAGGAATTCAGATTTTAATTGTCGAACTAGTCAGACAAG at -44:+4, Wray LV Jr, et al. (1997): PE RG
Operon yoxA-dacC
  - yoxA: site TATTTGATAGGGGAAAATATAAAATGGAGGAAATATGGTACAGTA, Pedersen LB, et al. (1998): RG SDS-PAGE
  - dacC, D-alanyl-D-alanine carboxypeptidase
Operon ytxGHJ
  - ytxG, general stress protein: site AAAGCTTATTAAAGGATTTTCTTACATAACGGAGAATAGTATGTATACAG at -45:+5, Varon D, et al. (1996): PE DB RG, plasmid integration
  - ytxH, hypothetical protein
  - ytxJ
- yvyD: site CAGCAGGAATTGTAAAGGGTAAAAGAGAAATAGATACATATCCT at -39:+5, Drzewiecki K, et al. (1998): PE NB DB; Eymann C, et al. (2001): PE
Operon racA
  - ywkC: Ben-Yehuda S, et al. (2003): DB RG; Wu LJ & Errington J (2003): DB Western blot

Regulator gene: RNA polymerase sigma-30 factor (sigma(H))
Consensus sequence: AGGTATT(-35) , GAATT(-10)
